Ganglioside GM2(NeuGc)(d18:1(4E))

SwissLipids class SLM:000758550.
Synonyms: N-acetyl-beta-D-galactosaminyl-(1->4)-[alpha-N-glycoloylneuraminosyl-(2->3)]-beta-D-galactosyl-(1->4)-beta-D-glucosyl-(1<->1')-ceramide(d18:1(4E))(1-)
Parent class: N-acetyl-beta-D-galactosaminyl-(1->4)-[alpha-N-glycoloylneuraminosyl-(2->3)]-beta-D-galactosyl-(1->4)-beta-D-glucosyl-(11')-ceramide(1-)
Formula: C50H85N3O27R
SMILES: [C@@]1(O[C@H]2[C@H]([C@H](O[C@H]([C@@H]2O)O[C@@H]3[C@H](O[C@@H](OC[C@@H]([C@@H](/C=C/CCCCCCCCCCCCC)O)NC(=O)*)[C@@H]([C@H]3O)O)CO)CO)O[C@H]4[C@@H]([C@H]([C@@H](O)[C@H](O4)CO)O)NC(C)=O)(O[C@H]([C@H](NC(=O)CO)[C@H](C1)O)[C@@H]([C@H](O)CO)O)C([O-])=O
ChEBI: CHEBI:142037
Lipid structures in the class: 85